GABA-A receptor, alpha1-alpha3-beta2-gamma2
Organism: Homo sapiens
Complex Portal accession: CPX-26405
Also called: Gamma-aminobutyric acid (GABA-A) receptor; GABA-A receptor alpha1-alpha3-beta2-gamma2; GABRA1-GABRA3-GABRB2-GABRG2 receptor; GABA-A (a1-a3-b2-g2) receptor
Assembly: Heteropentamer

Ligand-gated chloride channel which acts as the main driver of fast inhibitory neurotransmission in the nervous system. GABA (CHEBI:16865), the major inhibitory neurotransmitter in the vertebrate brain, mediates neuronal inhibition by binding to the GABA/benzodiazepine receptor and opening a chloride ion-selective pore. GABA-A receptors assemble in specific combinations of receptor subunits from a pool of nineteen in a cell-type specific manner, giving rise to receptors with distinct distributions and functions in both physiological and disease states. Their many allosteric sites, which bind compounds with anticonvulsant, anti-anxiety, analgesic, sedative and anaesthetic properties make GABA-A receptors attractive drug targets. GABA-A receptors are also found in liver, smooth airways muscle and immune cells.

Properties: Most GABA-A receptors contain one type of alpha and beta subunit, and a single gamma polypeptide in a ratio of 2:2:1. This GABA-A receptor assembly contains 1 x a1, 1 x a3, 2 x b2 and 1 x g2 subunits ordered in a b2-a1-b2-a3-g2 arrangement counterclockwise around a central chloride ion channel gated by GABA and modulated by a variety of different drugs. Neurotransmitter binding site is typically at the extracellular interface between two neighboring subunits, where the principal face (+) is made up of three loops (A, B, and C), and the complementary face (-) of three beta-strands and one loop (D, E, F, or G). Binding sites for GABA and benzodiazepine are thought to be at the b2+/a1- and a1+/g2- at the principal and complementary interfaces, respectively. Receptor components comprise an extracellular domain (ECD) rich in beta-sheets, a transmembrane domain (TMD) consisting of four alpha helices, and two intracellular, unstructured loops; a short M1-2 and a longer M3-4 loop, connecting the alpha-helices. The ECDs harbor the sites for the natural agonist GABA and drugs, such as benzodiazepines, while the TMD hosts the binding site for allosteric modulators such as endogenous neurosteroids. The gamma2 subunit carries the benzodiazepine binding site.

Gene Ontology: GABA-A receptor complex (GO:1902711); GABA-A receptor activity (GO:0004890); chloride channel activity (GO:0005254); benzodiazepine receptor activity (GO:0008503); synaptic transmission, GABAergic (GO:0051932)

Components:
GABRA1 (Gamma-aminobutyric acid receptor subunit alpha-1, UniProt P14867), 1 copy
GABRG2 (Gamma-aminobutyric acid receptor subunit gamma-2, UniProt P18507), 1 copy
GABRA3 (Gamma-aminobutyric acid receptor subunit alpha-3, UniProt P34903), 1 copy
GABRB2 (Gamma-aminobutyric acid receptor subunit beta-2, UniProt P47870), 2 copies

Ligands: Gamma-aminobutyric acid (CHEBI:16865)
PDB structures: 9CTP
Evidence: physical interaction evidence used in manual assertion (ECO:0000353); emdb:EMD-45914
References: PMID 37607940, PMID 32879488, PMID 35933426, PMID 34417930, PMID 37892178, PMID 39843743